EC 1.2.3.1: aldehyde oxidase (BRENDA) (part 7 of 10)
Reaction: an aldehyde + H2O + O2 = a carboxylate + H2O2
Source tissue in Rattus norvegicus: liver [Maia 2002, Wroczynski 2000, Wright 1999, BRENDA reference 390380, Tatsumi 1987, Kitamura 1984a, Stanulovic 1971, Klecker 2006, Sasaki 2006, Dick 2005, Kundu 2007, Hoshino 2007, Li 2008, Itoh 2007, Sorouraddin 2010, Li 2009, Hamzeh-Mivehroud 2013, Zhang 2018]; hepatocyte (primary hepatocyte) [Neumeier 2006]; liver (induction of enzyme by high-fat diet, but not by free fatty acids or leptin) [Neumeier 2006]; liver (partially purified) [Dick 2006]; liver (distribution of the activity is uneven, being seen mainly in the pericentral rather than the periportal area) [Garattini 2008]; lung [Garattini 2008]; liver (postnatal day 1, 7 and 14 rats show little or no liver aldehyde oxidase activity. Activity is markedly increased in liver cytosol from rats after postnatal day 14 and is then maintained up to 6 weeks) [Tayama 2007b]; liver (most prominent) [Graessler 2007]; aorta [Li 2008]; blood (trace amount) [Li 2008]; heart [Li 2008]; no activity in liver [Kadam 2008]
Variants in Rattus norvegicus: construction of chimeric cDNAs by mutual exchange of 2Fe-2S/FAD and MoCo domains between cynomolgous monkey and rat. Chimeric monkey/rat AO is referred to one with monkey type 2Fe-2S/FAD domains and a rat type MoCo domain. Rat/monkey AO is vice versa. Substrate inhibition is seen in rat AO and chimeric monkey/rat AO, but not in monkey AO and chimeric rat/monkey AO. A biphasic Eadie-Hofstee profile is observed in monkey AO and chimeric rat/monkey AO, but not rat AO and chimeric monkey/rat AO. Two-fold greater Vmax values are observed in monkey AO than in chimeric rat/monkey AO, and in chimeric monkey/rat AO than in rat AO [Itoh 2009b]
Subunits in Rattus norvegicus: dimer (alpha2, 2 * 150000, SDS-PAGE) [Wright 1999]; monomer (1 * 150000, SDS-PAGE) [Kundu 2007]; dimer [Garattini 2008]; monomer [Garattini 2008]; homodimer (native-PAGE/Western blot analysis. WKAH/Hkm, WKY/Izm, LEW/CrlCrlj, Crlj:WI, Jcl:Wistar, and Wistar-Imamichi strains) [Itoh 2007]; monomer (native-PAGE/Western blot analysis. Slc:Wistar, Crl:SD, F344/DuCrlCrlj, and Slc:SD strains) [Itoh 2007]
Molecular weight in Rattus norvegicus: 300000 Da (PAGE) [Maia 2002]; 150000 Da (alpha2, 2 * 150000, SDS-PAGE) [Wright 1999]; 150000 Da (1 * 150000, SDS-PAGE) [Kundu 2007]; 290000 Da (gel filtration) [Kundu 2007]; 150000 Da (native-PAGE/Western blot analysis. Slc:Wistar, Crl:SD, F344/DuCrlCrlj, and Slc:SD strains) [Itoh 2007]; 300000 Da (native-PAGE/Western blot analysis. WKAH/Hkm, WKY/Izm, LEW/CrlCrlj, Crlj:WI, Jcl:Wistar, and Wistar-Imamichi strains) [Itoh 2007]
pH optimum in Rattus norvegicus: 8 [Wright 1999]; 7.5 [Stanulovic 1971]; 6 (maximum aldehyde oxidase-catalyzed nitric oxide generation occurs at pH 6.0) [Li 2009]
pH range in Rattus norvegicus: 5-8 (maximum aldehyde oxidase-catalyzed nitric oxide generation occurs at pH 6.0. When the pH is decreased to 5.0 or increased above 8.0, a decrease in the rate of nitric oxide generation is observed) [Li 2009]
Temperature optimum in Rattus norvegicus: 37 °C [Kitamura 1984a, Stanulovic 1971]
Purification in Rattus norvegicus: simultaneous purification with xanthine oxidase [Maia 2002]; 1667fold by gel filtration with a yield of 12%, to more than 98% purity [Kundu 2007]; partial purification by heat treatment and ammonium sulfate precipitation [Hamzeh-Mivehroud 2013]
Application in Rattus norvegicus: medicine (surgical stress model of oxidative stress in retinoid metabolism, prevention of alterations in enzyme activity and alkaline phosphatase activity by inhibition of superoxide generation using allopurinol) [Prabhu 2005]; medicine (adiponectin and fenobibric acid reduce enzyme isoform AOX1 by activating peroxisome proliferator-activated receptor alpha whereas fatty liver disease is associated with elevated hepatic AOX1 level) [Neumeier 2006]; medicine (measurements of NMN and its pyridones usually excreted in the urine can be used to predict the in vivo activity of enzyme) [Sugihara 2006]; medicine (aldehyde oxidase can be an important basal source of superoxide that will be enhanced in disease settings where cellular aldehyde levels are increased) [Kundu 2007]; variations in the levels of aldehyde oxidase activity in different strains of experimental animals. Rat strains with low aldehyde oxidase activity lack the ability to produce the catalytically active dimer and express only the monomeric form of the enzyme [Garattini 2008]; medicine (aldehyde oxidase activity in rats estimated on the basis of benzaldehyde, N1-methylnicotinamide and methotrexate oxidase activities rapidly increases from birth, reaching a plateau within 4 weeks, and is regulated by expression of the protein. Aldehyde oxidase plays an important role in metabolizing many drugs that may be administered to pediatric patients. Developmental changes are important for the clinical application in infants of methotrexate and other drugs that are detoxified by aldehyde oxidase) [Tayama 2007b]; degradation (aldehyde oxidase plays a critical role in nitrite reduction, and this process is regulated by pH, oxygen tension, nitrite, and reducing substrate concentrations) [Li 2008]; rat strains with low aldehyde oxidase activity show only a monomer, whereas strains with high activity overwhelmingly exhibit a dimer. Expression levels of aldehyde oxidase homodimer are primarily responsible for rat strain differences in aldehyde oxidase activity [Itoh 2007]; medicine (3-substituted quinoline triazolopyridine compounds used as c-Met kinase inhibitors are subject to aldehyde oxidase-mediated metabolism. Several compouinds are unstable in monkey liver cytosolic incubations. Small electron-donating groups at the 3-quinoline moiety make the analogs more susceptible to metabolism, whereas large 3-substituents may reverse the trend) [Zhang 2018]
Names used in Rattus norvegicus: AO [Maia 2002]; AlOx [Wroczynski 2000]; AOX [Wright 1999]; aldehyde oxidase 1 [Garattini 2008, Graessler 2007]; aldehyde oxidase 2 [Garattini 2008]; aldehyde oxidase 3 [Garattini 2008]; aldehyde oxidase 4 [Garattini 2008]; AOH1 [Garattini 2008]; AOH2 [Garattini 2008]; AOH3 [Garattini 2008]; AOX1 [Garattini 2008, Graessler 2007]; aldehyde-oxygen oxidoreductase [Sorouraddin 2010]; aldehyde:oxygen oxidoreductase [Li 2009]

Protein in Pseudomonas sp.: KY 4690 [Uchida 2003]; studied in [Yasuhara 2002, Sasaki 2008, Li 2014]
Substrates and products in Pseudomonas sp.: acetaldehyde + O2 + H2O -> acetate + H2O2 [Uchida 2003]; benzaldehyde + O2 + H2O -> benzoate + H2O2 [Uchida 2003]; DL-glyceraldehyde + O2 + H2O -> glycerate + H2O2 [Uchida 2003]; formaldehyde + O2 + H2O -> formate + H2O2 [Uchida 2003]; glutaraldehyde + O2 + H2O -> glutarate + H2O2 [Uchida 2003]; n-heptylaldehyde + O2 + H2O -> heptanoate + H2O2 [Uchida 2003]; n-valeraldehyde + O2 + H2O -> valerate + H2O2 [Uchida 2003]; vanillin + O2 + H2O -> vanillic acid + H2O2 [Uchida 2003]; 2-ethylbutylaldehyde + H2O + O2 -> 2-ethylbutanoate + H2O2 (350% of activity with formaldehyde) [Yasuhara 2002]; acetaldehyde + H2O + O2 -> acetate + H2O2 (350% of activity with formaldehyde) [Yasuhara 2002]; acrolein + H2O + O2 -> acrylic acid + H2O2 (140% of activity with formaldehyde) [Yasuhara 2002]; benzaldehyde + H2O + O2 -> benzoate + H2O2 (160% of activity with formaldehyde) [Yasuhara 2002]; butylaldehyde + H2O + O2 -> butanoate + H2O2 (360% of activity with formaldehyde) [Yasuhara 2002]; cinnamaldehyde + H2O + O2 -> cinnamic acid + H2O2 (240% of activity with formaldehyde) [Yasuhara 2002]; citral + H2O + O2 -> (2E)-3,7-dimethylocta-2,6-dienoic acid + H2O2 (260% of activity with formaldehyde) [Yasuhara 2002]; crotonaldehyde + H2O + O2 -> crotonic acid + H2O2 (230% of activity with formaldehyde) [Yasuhara 2002]; decylaldehyde + H2O + O2 -> decanoate + H2O2 (52% of activity with formaldehyde) [Yasuhara 2002]; DL-glyceraldehyde + H2O + O2 -> DL-glycerate + H2O2 (77% of activity with formaldehyde) [Yasuhara 2002]; formaldehyde + H2O + O2 -> formate + H2O2 [Yasuhara 2002]; glutaraldehyde + H2O + O2 -> glutarate + H2O2 (64% of activity with formaldehyde) [Yasuhara 2002]; heptylaldehyde + H2O + O2 -> heptanoate + H2O2 (350% of activity with formaldehyde) [Yasuhara 2002]; hexylaldehyde + H2O + O2 -> hexanoate + H2O2 (360% of activity with formaldehyde) [Yasuhara 2002]; indol-3-carboxyaldehyde + H2O + O2 -> indol-3-carboxylic acid + H2O2 (8% of activity with formaldehyde) [Yasuhara 2002]; octylaldehyde + H2O + O2 -> octanoate + H2O2 (350% of activity with formaldehyde) [Yasuhara 2002]; p-anisaldehyde + H2O + O2 -> p-anisic acid + H2O2 (190% of activity with formaldehyde) [Yasuhara 2002]; p-hydroxybenzaldehyde + H2O + O2 -> p-hydroxybenzoate + H2O2 (250% of activity with formaldehyde) [Yasuhara 2002]; phenylacetaldehyde + H2O + O2 -> phenylacetate + H2O2 (130% of activity with formaldehyde) [Yasuhara 2002]; propionaldehyde + H2O + O2 -> propionate + H2O2 (340% of activity with formaldehyde) [Yasuhara 2002]
Substrates and products in Pseudomonas sp.: salicylaldehyde + H2O + O2 -> salicylic acid + H2O2 (120% of activity with formaldehyde) [Yasuhara 2002]; valeraldehyde + H2O + O2 -> valerate + H2O2 (360% of activity with formaldehyde) [Yasuhara 2002]; veratraldehyde + H2O + O2 -> veratranoate + H2O2 (220% of activity with formaldehyde) [Yasuhara 2002]; acetaldehyde + H2O + O2 -> acetic acid + H2O2 [Sasaki 2008]; benzaldehyde + H2O + O2 -> benzoate + H2O2 [Sasaki 2008]; butyraldehyde + H2O + O2 -> butanoate + H2O2 [Sasaki 2008]; glyoxal + H2O + O2 -> glyoxylate + H2O2 [Sasaki 2008, Li 2014]; hexylaldehyde + H2O + O2 -> hexanoate + H2O2 [Sasaki 2008]; p-hydroxybenzaldehyde + H2O + O2 -> p-hydroxybenzoate + H2O2 [Sasaki 2008]; p-methoxybenzaldehyde + H2O + O2 -> p-methoxybenzoate + H2O2 [Sasaki 2008]; propionaldehyde + H2O + O2 -> propionic acid + H2O2 [Sasaki 2008]; valeraldehyde + H2O + O2 -> valeric acid + H2O2 [Sasaki 2008]; 3-hydroxypropionaldehyde + H2O + O2 -> 3-hydroxypropionate + H2O2 [Li 2014]; acetaldehyde + H2O + O2 -> acetate + H2O2 [Li 2014]; butylaldehyde + H2O + O2 -> butanoate + H2O2 [Li 2014]; propionaldehyde + H2O + O2 -> propionate + H2O2 [Li 2014]
Cofactors in Pseudomonas sp.: FAD (aldehyde oxidase probably contains 1 mol of FAD per mol of enzyme) [Uchida 2003]
Metals and ions in Pseudomonas sp.: Iron (aldehyde oxidase probably contains 2 mol of [2Fe-2S] clusters per mol of enzyme) [Uchida 2003]; Molybdenum (aldehyde oxidase probably contains 1 mol of molybdenum-molybdpterin-cytosine dinucleotide per mol of enzyme) [Uchida 2003]; CuCl2 (1 mM, 123% of initial activity) [Sasaki 2008]
Activators (+) in Pseudomonas sp.: Sodium azide (1 mM, 128% of initial activity) [Sasaki 2008]
Inhibitors (-) in Pseudomonas sp.: p-chloromercuribenzoate (1 mM, 94% inhibition) [Yasuhara 2002]; hydrazine (1 mM, 28% residual activity) [Sasaki 2008]; hydroxyamine (1 mM, 52% residual activity) [Sasaki 2008]; MgCl2 (1 mM, 62% residual activity) [Sasaki 2008]; phenylhydrazine (1 mM, 12% residual activity) [Sasaki 2008]
KM in Pseudomonas sp.: 0.11 mM for n-Heptylaldehyde (37°C, pH 7.0) [Uchida 2003]; 0.18 mM for n-Valeraldehyde (37°C, pH 7.0) [Uchida 2003]; 0.29 mM for Glutaraldehyde (37°C, pH 7.0) [Uchida 2003]; 0.31 mM for DL-glyceraldehyde (37°C, pH 7.0) [Uchida 2003]; 0.52 mM for benzaldehyde (37°C, pH 7.0) [Uchida 2003]; 1.3 mM for acetaldehyde (37°C, pH 7.0) [Uchida 2003]; 1.5 mM for Vanillin (37°C, pH 7.0) [Uchida 2003]; 8.5 mM for formaldehyde (37°C, pH 7.0) [Uchida 2003]; 0.15 mM for hexylaldehyde (37°C, pH 7.0) [Yasuhara 2002]; 0.7 mM for Salicylaldehyde (37°C, pH 7.0) [Yasuhara 2002]; 1.4 mM for acetaldehyde (37°C, pH 7.0) [Yasuhara 2002]; 1.4 mM for acrolein (37°C, pH 7.0) [Yasuhara 2002]; 2.1 mM for citral (37°C, pH 7.0) [Yasuhara 2002]; 3.5 mM for 2-ethylbutylaldehyde (37°C, pH 7.0) [Yasuhara 2002]; 21.2 mM for formaldehyde (37°C, pH 7.0) [Yasuhara 2002]; 0.00014 mM for hexylaldehyde (30°C, pH 7.0) [Sasaki 2008]; 0.0005 mM for Butyraldehyde (30°C, pH 7.0) [Sasaki 2008]; 0.00057 mM for benzaldehyde (30°C, pH 7.0) [Sasaki 2008]; 0.0008 mM for p-Methoxybenzaldehyde (30°C, pH 7.0) [Sasaki 2008]; 0.0011 mM for Valeraldehyde (30°C, pH 7.0) [Sasaki 2008]; 0.0025 mM for acetaldehyde (30°C, pH 7.0) [Sasaki 2008]; 0.0026 mM for p-Hydroxybenzaldehyde (30°C, pH 7.0) [Sasaki 2008]; 0.0028 mM for propionaldehyde (30°C, pH 7.0) [Sasaki 2008]; 0.0097 mM for Glyoxal (30°C, pH 7.0) [Sasaki 2008]; 6.7 mM for 3-hydroxypropionaldehyde (recombinant cell extract, expression in Klebsiella pneumoniae, pH 7.0, 37°C) [Li 2014]
Specific activity in Pseudomonas sp.: 26 µmol/min/mg [Uchida 2003]; 16.6 µmol/min/mg (recombinant cell extract, expression in Klebsiella pneumoniae, pH 7.0, 37°C) [Li 2014]; 31.1 µmol/min/mg (recombinant cell extract, expression in Escherichia coli, pH 7.0, 37°C) [Li 2014]
Subunits in Pseudomonas sp.: trimer (1 * 88000 + 1 * 39000 + 1 * 18000, SDS-PAGE) [Uchida 2003]; trimer (1 * 85000 + 1 * 39000 + 1 * 19000, SDS-PAGE) [Yasuhara 2002]; tetramer (4 * 27000, SDS-PAGE) [Sasaki 2008]
Molecular weight in Pseudomonas sp.: 18000 Da (1 * 88000 + 1 * 39000 + 1 * 18000, SDS-PAGE) [Uchida 2003]; 39000 Da (1 * 88000 + 1 * 39000 + 1 * 18000, SDS-PAGE) [Uchida 2003]; 88000 Da (1 * 88000 + 1 * 39000 + 1 * 18000, SDS-PAGE) [Uchida 2003]; 132000 Da (gel filtration) [Uchida 2003]; 19000 Da (1 * 85000 + 1 * 39000 + 1 * 19000, SDS-PAGE) [Yasuhara 2002]; 39000 Da (1 * 85000 + 1 * 39000 + 1 * 19000, SDS-PAGE) [Yasuhara 2002]; 85000 Da (1 * 85000 + 1 * 39000 + 1 * 19000, SDS-PAGE) [Yasuhara 2002]; 140000 Da (gel filtration) [Yasuhara 2002]; 27000 Da (4 * 27000, SDS-PAGE) [Sasaki 2008]; 95000 Da (PAGE) [Sasaki 2008]
pH optimum in Pseudomonas sp.: 6-7 [Yasuhara 2002]; 6 (substrate glyoxal) [Sasaki 2008]
pH range in Pseudomonas sp.: 3-10 (approx. 10% of maximal activity at pH 3.0, approx. 20% of maximal activity at pH 10) [Yasuhara 2002]
Temperature optimum in Pseudomonas sp.: 45 °C [Yasuhara 2002]; 40-45 °C [Sasaki 2008]
Temperature range in Pseudomonas sp.: 25-70 °C (approx. 50% of maximal activity at 25°C and 65°C, respectively) [Yasuhara 2002]
pH stability in Pseudomonas sp.: 7 (no loss of activity after 30 min at 70°C) [Uchida 2003]; 3 (complete loss of activity after 15 min at 55°C) [Yasuhara 2002]; 5-9 (no loss of activity after 15 min at 55°C) [Yasuhara 2002]; 11 (complete loss of activity after 15 min at 55°C) [Yasuhara 2002]; 7-8.5 (30°C, retains more than 80% of initial activity for at least 2 h) [Sasaki 2008]
Thermal stability in Pseudomonas sp.: 70 °C (no loss of activity after 30 min at pH 7.0) [Uchida 2003]; 80 °C (5% loss of activity after 30 min at pH 7.0) [Uchida 2003]; 80 °C (approx. 15% loss of activity after 15 min at pH 7.0) [Yasuhara 2002]; 30-55 °C (enzyme retains at least 80% of initial activity for 30 min) [Sasaki 2008]
Cloning in Pseudomonas sp.: expression in Escherichia coli and Klebsiella pneumoniae [Li 2014]
Purification in Pseudomonas sp.: heat treatment, Butyl-toyopearl, Resource Q [Uchida 2003]
Application in Pseudomonas sp.: synthesis (in shake-flask cultures, recombinant Klebsiella pneumoniae expressing the enzyme produces 0.89 g 3-hydroxypropionate per l, i.e. 3 g 3-hydroxypropionate per l during 24 h fed-batch cultivation in a 5 l bioreactor) [Li 2014]
Names used in Pseudomonas sp.: ALOD [Yasuhara 2002, Li 2014]

Protein in Macaca fascicularis: monkey [BRENDA reference 390380]; studied in [Klecker 2006, Dick 2005, Itoh 2009b, Fukiya 2010, Zhang 2018]; AOX1 (Q5FB27) [Hoshino 2007, Garattini 2008]
Natural substrates and products in Macaca fascicularis: 3 brimonidine + 4 H2O + 4 O2 -> 2-oxobrimonidine + 3-oxobrimonidine + 2,3-dioxobrimonidine + 4 H2O2 [BRENDA reference 390380]
Substrates and products in Macaca fascicularis: zebularine + H2O + O2 -> uridine + H2O2 (product: major catabolic route for oral antitumor agent zebularine) [Klecker 2006]; imidacloprid + H2O + O2 + N-methylnicotinamide -> nitroso-imidacloprid + amino-imidacloprid + H2O2 + ? (product: in presence of N-methylnicotinamide, ratio of amino- to nitroso-products is 80 to 41) [Dick 2005]; (S)-RS-8359 -> ? (enzyme shows a biphasic pattern in EadieHofstee plots of the (S)-enantiospecific 2-oxidation activity of RS-8359) [Hoshino 2007]; 4-(4-cyanoanilino)-5,6-dihydro-7-hydroxy-7H-cyclopenta[d]-pyrimidine + H2O + O2 -> ? + H2O2 (i.e. RS-8359, 2-oxidation of the S-enantiomer) [Itoh 2009b]; (+)-4-(4-cyanoanilino)-5,6-dihydro-7-hydroxy-7H-cyclopenta-[d]-pyrimidine + H2O + O2 -> ? (i.e. (S)-RS-8359) [Fukiya 2010]; cinchonidine + H2O + O2 -> ? (wild type monkey AOX1 is not able to oxidize chinchonidine, but mutant enzyme V1085A does) [Fukiya 2010]; zonisamide + H2O + O2 -> ? [Fukiya 2010]; 2-[(6-[[6-(1-methyl-1H-pyrazol-4-yl)[1,2,4]triazolo[4,3-a]pyridin-3-yl]sulfanyl]quinolin-3-yl)amino]ethan-1-ol + H2O + O2 -> ? + H2O2 [Zhang 2018]; 6-[[6-(1-methyl-1H-pyrazol-4-yl)[1,2,4]triazolo[4,3-a]pyridin-3-yl]sulfanyl]-N-(oxetan-3-yl)quinolin-3-amine + H2O + O2 -> ? + H2O2 [Zhang 2018]; 6-[[6-(1-methyl-1H-pyrazol-4-yl)[1,2,4]triazolo[4,3-a]pyridin-3-yl]sulfanyl]-N-(oxolan-3-yl)quinolin-3-amine + H2O + O2 -> ? + H2O2 [Zhang 2018]; 6-[[6-(1-methyl-1H-pyrazol-4-yl)[1,2,4]triazolo[4,3-a]pyridin-3-yl]sulfanyl]-N-[(oxolan-3-yl)methyl]quinolin-3-amine + H2O + O2 -> ? + H2O2 [Zhang 2018]; 6-[[6-(1-methyl-1H-pyrazol-4-yl)[1,2,4]triazolo[4,3-a]pyridin-3-yl]sulfanyl]quinoline + H2O + O2 -> ? + H2O2 [Zhang 2018]
Cofactors in Macaca fascicularis: FAD [Fukiya 2010]
Inhibitors (-) in Macaca fascicularis: 5-benzylacyclouridine (50% inhibition at about 0.8 mM) [Klecker 2006]; raloxifene (50% inhibition at about 500 nM) [Klecker 2006]
KM in Macaca fascicularis: 0.015 mM for zebularine (male, pH 7.5, 37°C) [Klecker 2006]; 0.0027 mM for (S)-RS-8359 (high affinity component of the expressed enzyme) [Hoshino 2007]; 0.0754 mM for (S)-RS-8359 (low affinity component of the expressed enzyme) [Hoshino 2007]; 0.0043 mM for 4-(4-cyanoanilino)-5,6-dihydro-7-hydroxy-7H-cyclopenta[d]-pyrimidine (chimeric rat/monkey enzyme, high affinity value, pH 6.0, 37°C) [Itoh 2009b]; 0.0164 mM for 4-(4-cyanoanilino)-5,6-dihydro-7-hydroxy-7H-cyclopenta[d]-pyrimidine (wild-type, low affinity value, pH 6.0, 37°C) [Itoh 2009b]; 0.0171 mM for 4-(4-cyanoanilino)-5,6-dihydro-7-hydroxy-7H-cyclopenta[d]-pyrimidine (chimeric rat/monkey enzyme, low affinity value, pH 6.0, 37°C) [Itoh 2009b]; 0.0351 mM for 4-(4-cyanoanilino)-5,6-dihydro-7-hydroxy-7H-cyclopenta[d]-pyrimidine (wild-type, high affinity value, pH 6.0, 37°C) [Itoh 2009b]; 0.0363 mM for 4-(4-cyanoanilino)-5,6-dihydro-7-hydroxy-7H-cyclopenta[d]-pyrimidine (chimeric monkey/rat enzyme, pH 6.0, 37°C) [Itoh 2009b]; 0.0109 mM for (+)-4-(4-cyanoanilino)-5,6-dihydro-7-hydroxy-7H-cyclopenta-[d]-pyrimidine (wild type enzyme, in 80 mM phosphate buffer, pH 7.4, at 37°C) [Fukiya 2010]; 0.012 mM for cinchonidine (mutant enzyme V1085A, in 80 mM phosphate buffer, pH 7.4, at 37°C) [Fukiya 2010]; 0.0157 mM for (+)-4-(4-cyanoanilino)-5,6-dihydro-7-hydroxy-7H-cyclopenta-[d]-pyrimidine (mutant enzyme K1004Q/K1005R/M1009I/V1010I/R1021V/A1023Y/I1032V/G1064K/I1067M, in 80 mM phosphate buffer, pH 7.4, at 37°C) [Fukiya 2010]; 0.0244 mM for (+)-4-(4-cyanoanilino)-5,6-dihydro-7-hydroxy-7H-cyclopenta-[d]-pyrimidine (mutant enzyme K1004Q/K1005R/M1009I/V1010I/R1021V/A1023Y/I1032V, in 80 mM phosphate buffer, pH 7.4, at 37°C) [Fukiya 2010]; 0.0264 mM for (+)-4-(4-cyanoanilino)-5,6-dihydro-7-hydroxy-7H-cyclopenta-[d]-pyrimidine (mutant enzyme A1023Y, in 80 mM phosphate buffer, pH 7.4, at 37°C) [Fukiya 2010]; 0.027 mM for (+)-4-(4-cyanoanilino)-5,6-dihydro-7-hydroxy-7H-cyclopenta-[d]-pyrimidine (mutant enzyme M1009I, in 80 mM phosphate buffer, pH 7.4, at 37°C) [Fukiya 2010]; 0.0334 mM for (+)-4-(4-cyanoanilino)-5,6-dihydro-7-hydroxy-7H-cyclopenta-[d]-pyrimidine (mutant enzyme I1032V, in 80 mM phosphate buffer, pH 7.4, at 37°C) [Fukiya 2010]; 0.036 mM for (+)-4-(4-cyanoanilino)-5,6-dihydro-7-hydroxy-7H-cyclopenta-[d]-pyrimidine (mutant enzyme K1004Q/K1005R, in 80 mM phosphate buffer, pH 7.4, at 37°C) [Fukiya 2010]; 0.0366 mM for (+)-4-(4-cyanoanilino)-5,6-dihydro-7-hydroxy-7H-cyclopenta-[d]-pyrimidine (mutant enzyme K1004Q, in 80 mM phosphate buffer, pH 7.4, at 37°C) [Fukiya 2010]
KM in Macaca fascicularis: 0.0521 mM for (+)-4-(4-cyanoanilino)-5,6-dihydro-7-hydroxy-7H-cyclopenta-[d]-pyrimidine (mutant enzyme K1004Q/K1005R/M1009I/V1010I, in 80 mM phosphate buffer, pH 7.4, at 37°C) [Fukiya 2010]; 0.0965 mM for (+)-4-(4-cyanoanilino)-5,6-dihydro-7-hydroxy-7H-cyclopenta-[d]-pyrimidine (mutant enzyme K1004Q/K1005R/M1009I/V1010I/R1021V/A1023Y, in 80 mM phosphate buffer, pH 7.4, at 37°C) [Fukiya 2010]; 0.128 mM for (+)-4-(4-cyanoanilino)-5,6-dihydro-7-hydroxy-7H-cyclopenta-[d]-pyrimidine (mutant enzyme A1083T/V1085A, in 80 mM phosphate buffer, pH 7.4, at 37°C) [Fukiya 2010]; 0.131 mM for (+)-4-(4-cyanoanilino)-5,6-dihydro-7-hydroxy-7H-cyclopenta-[d]-pyrimidine (mutant enzyme V1085A, in 80 mM phosphate buffer, pH 7.4, at 37°C) [Fukiya 2010]; 0.0027 mM for 2-[(6-[[6-(1-methyl-1H-pyrazol-4-yl)[1,2,4]triazolo[4,3-a]pyridin-3-yl]sulfanyl]quinolin-3-yl)amino]ethan-1-ol (liver cytosol, pH not specified in the publication, temperature not specified in the publication) [Zhang 2018]; 0.0043 mM for 6-[[6-(1-methyl-1H-pyrazol-4-yl)[1,2,4]triazolo[4,3-a]pyridin-3-yl]sulfanyl]-N-(oxolan-3-yl)quinolin-3-amine (liver cytosol, pH not specified in the publication, temperature not specified in the publication) [Zhang 2018]; 0.0059 mM for 6-[[6-(1-methyl-1H-pyrazol-4-yl)[1,2,4]triazolo[4,3-a]pyridin-3-yl]sulfanyl]-N-(oxetan-3-yl)quinolin-3-amine (liver cytosol, pH not specified in the publication, temperature not specified in the publication) [Zhang 2018]; 0.02 mM for 6-[[6-(1-methyl-1H-pyrazol-4-yl)[1,2,4]triazolo[4,3-a]pyridin-3-yl]sulfanyl]-N-[(oxolan-3-yl)methyl]quinolin-3-amine (liver cytosol, pH not specified in the publication, temperature not specified in the publication) [Zhang 2018]; 0.064 mM for 6-[[6-(1-methyl-1H-pyrazol-4-yl)[1,2,4]triazolo[4,3-a]pyridin-3-yl]sulfanyl]quinoline (liver cytosol, pH not specified in the publication, temperature not specified in the publication) [Zhang 2018]
Specific activity in Macaca fascicularis: 0.8153 µmol/min/mg (cytosolic enzyme) [Hoshino 2007]; 188.3 µmol/min/mg (231fold purified enzyme) [Hoshino 2007]
Function in Macaca fascicularis: metabolism (3-substituted quinoline triazolopyridine compounds used as c-Met kinase inhibitors are subject to aldehyde oxidase-mediated metabolism. Several compounds are unstable in monkey liver cytosolic incubations. Small electron-donating groups at the 3-quinoline moiety make the analogs more susceptible to metabolism, whereas large 3-substituents may reverse the trend) [Zhang 2018]
Localisation in Macaca fascicularis: cytosol [Klecker 2006, Dick 2005, Hoshino 2007, Zhang 2018]
Source tissue in Macaca fascicularis: liver [Klecker 2006, Dick 2005, Hoshino 2007, Zhang 2018]
Variants in Macaca fascicularis: construction of chimeric cDNAs by mutual exchange of 2Fe-2S/FAD and MoCo domains between cynomolgous monkey and rat. Chimeric monkey/rat AO is referred to one with monkey type 2Fe-2S/FAD domains and a rat type MoCo domain. Rat/monkey AO is vice versa. Substrate inhibition is seen in rat AO and chimeric monkey/rat AO, but not in monkey AO and chimeric rat/monkey AO. A biphasic EadieHofstee profile is observed in monkey AO and chimeric rat/monkey AO, but not rat AO and chimeric monkey/rat AO. Two-fold greater Vmax values are observed in monkey AO than in chimeric rat/monkey AO, and in chimeric monkey/rat AO than in rat AO [Itoh 2009b]; A1023Y (the mutant shows increased Km towards (+)-4-(4-cyanoanilino)-5,6-dihydro-7-hydroxy-7H-cyclopenta-[d]-pyrimidine compared to the wild type enzyme) [Fukiya 2010]; A1083T (the mutant shows increased Km towards (+)-4-(4-cyanoanilino)-5,6-dihydro-7-hydroxy-7H-cyclopenta-[d]-pyrimidine compared to the wild type enzyme) [Fukiya 2010]; A1083T/V1085A (the mutant shows increased Km towards (+)-4-(4-cyanoanilino)-5,6-dihydro-7-hydroxy-7H-cyclopenta-[d]-pyrimidine compared to the wild type enzyme) [Fukiya 2010]; I1032V (the mutant shows increased Km towards (+)-4-(4-cyanoanilino)-5,6-dihydro-7-hydroxy-7H-cyclopenta-[d]-pyrimidine compared to the wild type enzyme) [Fukiya 2010]; K1004Q (the mutant shows increased Km towards (+)-4-(4-cyanoanilino)-5,6-dihydro-7-hydroxy-7H-cyclopenta-[d]-pyrimidine compared to the wild type enzyme) [Fukiya 2010]; K1004Q/K1005R (the mutant shows increased Km towards (+)-4-(4-cyanoanilino)-5,6-dihydro-7-hydroxy-7H-cyclopenta-[d]-pyrimidine compared to the wild type enzyme) [Fukiya 2010]; K1004Q/K1005R/M1009I/V1010I (the mutant shows increased Km towards (+)-4-(4-cyanoanilino)-5,6-dihydro-7-hydroxy-7H-cyclopenta-[d]-pyrimidine compared to the wild type enzyme) [Fukiya 2010]; K1004Q/K1005R/M1009I/V1010I/R1021V/A1023Y (the mutant shows increased Km towards (+)-4-(4-cyanoanilino)-5,6-dihydro-7-hydroxy-7H-cyclopenta-[d]-pyrimidine compared to the wild type enzyme) [Fukiya 2010]; K1004Q/K1005R/M1009I/V1010I/R1021V/A1023Y/I1032V (the mutant shows increased Km towards (+)-4-(4-cyanoanilino)-5,6-dihydro-7-hydroxy-7H-cyclopenta-[d]-pyrimidine compared to the wild type enzyme) [Fukiya 2010]; K1004Q/K1005R/M1009I/V1010I/R1021V/A1023Y/I1032V/G1064K/I1067M (the mutant shows increased Km towards (+)-4-(4-cyanoanilino)-5,6-dihydro-7-hydroxy-7H-cyclopenta-[d]-pyrimidine compared to the wild type enzyme) [Fukiya 2010]
Variants in Macaca fascicularis: M1009I (the mutant shows increased Km towards (+)-4-(4-cyanoanilino)-5,6-dihydro-7-hydroxy-7H-cyclopenta-[d]-pyrimidine compared to the wild type enzyme) [Fukiya 2010]; V1085A (the mutant acquires high cinchonidine oxidation activity) [Fukiya 2010]
Subunits in Macaca fascicularis: x * 130000, SDS-PAGE, x * 150000, Coomassie brilliant blue-staining [Hoshino 2007]
Molecular weight in Macaca fascicularis: 130000 Da (x * 130000, SDS-PAGE, x * 150000, Coomassie brilliant blue-staining) [Hoshino 2007]; 150000 Da (x * 130000, SDS-PAGE, x * 150000, Coomassie brilliant blue-staining) [Hoshino 2007]; 250000 Da (gel filtration) [Hoshino 2007]; 300000 Da (Western blot analysis) [Hoshino 2007]
Cloning in Macaca fascicularis: into the pQE30Xa vector and expressed in Escherichia coli M15 (pREP4) cells [Hoshino 2007]; expressed in Escherichia coli M15 cells [Fukiya 2010]
Purification in Macaca fascicularis: 231fold purified at a yield of about 1% by heat treatment, ammonium sulfate fractionation, column chromatographies, and hydroxyapatite [Hoshino 2007]; Ni affinity column chromatography [Fukiya 2010]
Application in Macaca fascicularis: 96% amino acid identity with those of human enzyme. Two forms of aldehyde oxidase in monkey are the expression products by a single gene due to possibly existence of two aldehyde oxidase isoforms or two active sites in a single enzyme [Hoshino 2007]
Names used in Macaca fascicularis: AOX1 [Garattini 2008, Fukiya 2010]; aldehyde oxidase 1 [Fukiya 2010]

References:
[Maia 2002] Maia, L.; Mira, L. Xanthine oxidase and aldehyde oxidase: A simple procedure for the simultaneous purification from rat liver (2002), Arch. Biochem. Biophys., 400, 48-53.
[Wroczynski 2000] Wroczynski, P.; Wierzchowski, J. Aromatic aldehydes as fluorogenic indicators for human aldehyde dehydrogenases and oxidases: substrate and isozyme specificity (2000), Analyst, 125, 511-516.
[Wright 1999] Wright, R.M.; Clayton, D.A.; Riley, M.G.; McManaman, J.L.; Repine, J.E. cDNA cloning, sequencing, and characterization of male and female rat liver aldehyde oxidase (rAOX1) (1999), J. Biol. Chem., 274, 3878-3886.
[BRENDA reference 390380] BRENDA reference 390380 
[Tatsumi 1987] Tatsumi, K.; Ishigai, M. Oxime-metabolizing activity of liver aldehyde oxidase (1987), Arch. Biochem. Biophys., 253, 413-418.
[Kitamura 1984a] Kitamura, S.; Tatsumi, K. Involvement of liver aldehyde oxidase in the reduction of nicotinamide N-oxide (1984), Biochem. Biophys. Res. Commun., 120, 602-606.
[Stanulovic 1971] Stanulovic, M.; Chaykin, S. Aldehyde oxidase: catalysis of the oxidation of N 1 -methylnicotinamide and pyridoxal (1971), Arch. Biochem. Biophys., 145, 27-34.
[Uchida 2003] Uchida, H.; Kondo, D.; Yamashita, A.; Nagaosa, Y.; Sakurai, T.; Fujii, Y.; Fujishiro, K.; Aisaka, K.; Uwajima, T. Purification and characterization of an aldehyde oxidase from Pseudomonas sp. KY 4690 (2003), FEMS Microbiol. Lett., 229, 31-36.
[Prabhu 2005] Prabhu, R.; Thomas, S.; Balasubramanian, K.A. Surgical stress-induced alterations in retinoid metabolism in the small intestine: role of oxygen free radicals (2005), Arch. Biochem. Biophys., 434, 299-305.
[Yasuhara 2002] Yasuhara, A.; Akiba-Goto, M.; Fujishiro, K.; Uchida, H.; Uwajima, T.; Aisaka, K. Production of aldehyde oxidases by microorganisms and their enzymatic properties (2002), J. Biosci. Bioeng., 94, 124-129.
[Neumeier 2006] Neumeier, M.; Weigert, J.; Schaeffler, A.; Weiss, T.S.; Schmidl, C.; Buettner, R.; Bollheimer, C.; Aslanidis, C.; Schoelmerich, J.; Buechler, C. Aldehyde oxidase 1 is highly abundant in hepatic steatosis and is downregulated by adiponectin and fenofibric acid in hepatocytes in vitro (2006), Biochem. Biophys. Res. Commun., 350, 731-735.
[Klecker 2006] Klecker, R.W.; Cysyk, R.L.; Collins, J.M. Zebularine metabolism by aldehyde oxidase in hepatic cytosol from humans, monkeys, dogs, rats, and mice: influence of sex and inhibitors (2006), Bioorg. Med. Chem., 14, 62-66.
[Sasaki 2006] Sasaki, T.; Masubuchi, A.; Yamamura, M.; Watanabe, N.; Hiratsuka, M.; Mizugaki, M.; Itoh, K.; Tanaka, Y. Rat strain differences in stereospecific 2-oxidation of RS-8359, a reversible and selective MAO-A inhibitor, by aldehyde oxidase (2006), Biopharm. Drug Dispos., 27, 247-255.
[Dick 2005] Dick, R.A.; Kanne, D.B.; Casida, J.E. Identification of aldehyde oxidase as the neonicotinoid nitroreductase (2005), Chem. Res. Toxicol., 18, 317-323.
[Dick 2006] Dick, R.A.; Kanne, D.B.; Casida, J.E. Substrate specificity of rabbit aldehyde oxidase for nitroguanidine and nitromethylene neonicotinoid insecticides (2006), Chem. Res. Toxicol., 19, 38-43.
[Sugihara 2006] Sugihara, K.; Tayama, Y.; Shimomiya, K.; Yoshimoto, D.; Ohta, S.; Kitamura, S. Estimation of aldehyde oxidase activity in vivo from conversion ratio of N1-methylnicotinamide to pyridones, and intraspecies variation of the enzyme activity in rats (2006), Drug Metab. Dispos., 34, 208-212.
[Kundu 2007] Kundu, T.K.; Hille, R.; Velayutham, M.; Zweier, J.L. Characterization of superoxide production from aldehyde oxidase: an important source of oxidants in biological tissues (2007), Arch. Biochem. Biophys., 460, 113-121.
[Hoshino 2007] Hoshino, K.; Itoh, K.; Masubuchi, A.; Adachi, M.; Asakawa, T.; Watanabe, N.; Kosaka, T.; Tanaka, Y. Cloning, expression, and characterization of male cynomolgus monkey liver aldehyde oxidase (2007), Biol. Pharm. Bull., 30, 1191-1198.
[Garattini 2008] Garattini, E.; Fratelli, M.; Terao, M. Mammalian aldehyde oxidases: genetics, evolution and biochemistry (2008), Cell. Mol. Life Sci., 65, 1019-1048.
[Tayama 2007b] Tayama, Y.; Moriyasu, A.; Sugihara, K.; Ohta, S.; Kitamura, S. Developmental changes of aldehyde oxidase in postnatal rat liver (2007), Drug Metab. Pharmacokinet., 22, 119-124.
[Graessler 2007] Graessler, J.; Fischer, S. The dual substrate specificity of aldehyde oxidase 1 for retinal and acetaldehyde and its role in ABCA1 mediated efflux (2007), Horm. Metab. Res., 39, 775-776.
[Li 2008] Li, H.; Cui, H.; Kundu, T.K.; Alzawahra, W.; Zweier, J.L. Nitric oxide production from nitrite occurs primarily in tissues not in the blood: critical role of xanthine oxidase and aldehyde oxidase (2008), J. Biol. Chem., 283, 17855-17863.
[Itoh 2007] Itoh, K.; Maruyama, H.; Adachi, M.; Hoshino, K.; Watanabe, N.; Tanaka, Y. Lack of dimer formation ability in rat strains with low aldehyde oxidase activity (2007), Xenobiotica, 37, 709-716.
[Itoh 2009b] Itoh, K.; Asakawa, T.; Hoshino, K.; Adachi, M.; Fukiya, K.; Watanabe, N.; Tanaka, Y. Functional analysis of aldehyde oxidase using expressed chimeric enzyme between monkey and rat (2009), Biol. Pharm. Bull., 32, 31-35.
[Kadam 2008] Kadam, R.; Iyer, K. Isolation of liver aldehyde oxidase containing fractions from different animals and determination of kinetic parameters for benzaldehyde (2008), Indian J. Pharm. Sci., 70, 85-88.
[Sasaki 2008] Sasaki, Y.; Isobe, K.; Kataoka, M.; Ogawa, J.; Iwasaki, A.; Hasegawa, J.; Shimizu, S. Purification and characterization of a new aldehyde oxidase from Pseudomonas sp. AIU 362 (2008), J. Biosci. Bioeng., 106, 297-302.
[Sorouraddin 2010] Sorouraddin, M.H.; Amini, K.; Naseri, A.; Asgari, D.; Rashidi, M.R. Study of aldehyde oxidase-catalyzed metabolic pathway of phenanthridine using MCR-ALS method (2010), Bioprocess Biosyst. Eng., 34, 173-177.
[Fukiya 2010] Fukiya, K.; Itoh, K.; Yamaguchi, S.; Kishiba, A.; Adachi, M.; Watanabe, N.; Tanaka, Y. A single amino acid substitution confers high cinchonidine oxidation activity comparable with that of rabbit to monkey aldehyde oxidase 1 (2010), Drug Metab. Dispos., 38, 302-307.
[Li 2009] Li, H.; Kundu, T.K.; Zweier, J.L. Characterization of the magnitude and mechanism of aldehyde oxidase-mediated nitric oxide production from nitrite (2009), J. Biol. Chem., 284, 33850-33858.
[Hamzeh-Mivehroud 2013] Hamzeh-Mivehroud, M.; Rahmani, S.; Rashidi, M.R.; Hosseinpour Feizi, M.A.; Dastmalchi, S. Structure-based investigation of rat aldehyde oxidase inhibition by flavonoids (2013), Xenobiotica, 43, 661-670.
[Li 2014] Li, Y.; Liu, L.; Tian, P. NAD(+)-independent aldehyde oxidase catalyzes cofactor balanced 3-hydroxypropionic acid production in Klebsiella pneumoniae (2014), Biotechnol. Lett., 36, 2215-2221.
[Zhang 2018] Zhang, J.W.; Xiao, W.; Gao, Z.T.; Yu, Z.T.; Zhang, J.Y.J. Metabolism of c-Met kinase inhibitors containing quinoline by aldehyde oxidase, electron donating, and steric hindrance effect (2018), Drug Metab. Dispos., 46, 1847-1855 .